rifamycin B biosynthesis (MetaCyc pathway; reactions matched in BKMS-react)

1. S-adenosyl-L-methionine + 27-O-demethylrifamycin SV = S-adenosyl-L-homocysteine + rifamycin SV
   enzyme: 27-O-demethylrifamycin SV methyltransferase (EC 2.1.1.315)
   note: Rif-orf14; natural substrates
   ids: KEGG R06998; MetaCyc RXN-9611; BRENDA BR51221
2. Acetyl-CoA + 27-O-Demethyl-25-O-desacetylrifamycin SV <=> CoA + 27-O-Demethylrifamycin SV
   enzyme: no enzyme assigned;  (EC 2.3.1)
   note: natural substrates
   ids: KEGG R06997; MetaCyc RXN-9610
3. rifamycin SV + dioxygen = rifamycin S + hydrogen peroxide
   enzyme:  (EC SPONTANEOUS)
   note: The hydroquinone |FRAME: CPD-10236| is spontaneously oxidized to the quinone |FRAME: CPD-21864| by ambient O2, and this transformation is dramatically accelerated by the presence of divalent metal ions. Still, it is possible that an enzyme catalyzes this reaction in vivo |CITS: [29904078]|.; natural substrates
   ids: MetaCyc RXN-20243
4. rifamycin L + dioxygen + reduced ferredoxin [iron-sulfur] cluster + H+ = rifamycin O + H2O + oxidized ferredoxin [iron-sulfur] cluster
   enzyme:  (EC 1.14.19)
   note: natural substrates, generic, protein
   ids: MetaCyc RXN-20245
5. tetraketide-[rifamycin PKS] + dioxygen + NADPH + H+ = 7-(3-amino-2,5-dihydroxyphenyl)-7-hydroxy-2,6-dimethyl-3,5-dioxoheptanoyl-[rifamycin PKS] + H2O + NADP+
   enzyme:  (EC 1.14.13.M73)
   note: natural substrates
   ids: MetaCyc RXN-20247
6. 34alpha-deoxy-rifamycin W + dioxygen + reduced ferredoxin [iron-sulfur] cluster + H+ = 25-O-deacetyl-27-O-demethylrifamycin S + CO2 + H2O + oxidized ferredoxin [iron-sulfur] cluster
   enzyme:  (EC 1.14.15)
   note: natural substrates, generic, protein
   ids: MetaCyc RXN-20302
7. rifamycin S + D-xylulose 5-phosphate = rifamycin L + D-glyceraldehyde 3-phosphate
   enzyme: no enzyme assigned
   note: natural substrates
   ids: MetaCyc RXN-20244
8. 3-amino-5-hydroxybenzoate + ATP + holo acp domain within a [polyketide synthase] = 3-amino-5-hydroxybenzoyl-[rifamycin PKS] + AMP + diphosphate
   enzyme: 3-amino-5-hydroxybenzoate-[acyl-carrier protein] ligase (EC 6.2.1.74)
   note: natural substrates, generic, polymer, protein
   ids: MetaCyc RXN-20273
9. 3-amino-5-hydroxybenzoyl-[rifamycin PKS] + (S)-methylmalonyl-CoA + malonyl-CoA + NADPH + H+ = tetraketide-[rifamycin PKS] + coenzyme A + NADP+ + CO2
   enzyme:  (EC 2.3.1)
   note: natural substrates
   ids: MetaCyc RXN-9594
10. 7-(5-amino-3,6-dioxocyclohexa-1,4-dien-1-yl)-7-hydroxy-2,6-dimethyl-3,5-dioxoheptanoyl-[rifamycin PKS] + (S)-methylmalonyl-CoA + malonyl-CoA + NADPH + H+ = undecaketide-[rifamycin-PKS] + coenzyme A + NADP+ + CO2 + H2O
   enzyme: no enzyme assigned
   note: natural substrates
   ids: MetaCyc RXN-9602
11. rifamycin B + NADP+ = rifamycin O + NADPH
   enzyme: no enzyme assigned
   note: natural substrates
   ids: MetaCyc RXN-9612
12. 7-(3-amino-2,5-dihydroxyphenyl)-7-hydroxy-2,6-dimethyl-3,5-dioxoheptanoyl-[rifamycin PKS] + oxidized electron carrier = 7-(5-amino-3,6-dioxocyclohexa-1,4-dien-1-yl)-7-hydroxy-2,6-dimethyl-3,5-dioxoheptanoyl-[rifamycin PKS] + reduced two electron carrier
   enzyme: no enzyme assigned
   note: natural substrates, generic
   ids: MetaCyc RXN-20248
13. 25-O-deacetyl-27-O-demethylrifamycin S + reduced two electron carrier = 25-O-deacetyl-27-O-demethylrifamycin SV + oxidized electron carrier
   enzyme: no enzyme assigned
   note: natural substrates, generic
   ids: MetaCyc RXN-9609
14. undecaketide-[rifamycin-PKS] = proansamycin X + holo acp domain within a [polyketide synthase]
   enzyme:  (EC 2.3.1.M72)
   note: natural substrates, generic, polymer, protein
   ids: MetaCyc RXN-9604
15. proansamycin X + NADP+ = 34alpha-deoxy-rifamycin W + NADPH + H+
   enzyme:  (EC 1.3.1)
   note: natural substrates
   ids: MetaCyc RXN-9605
Gene names in square brackets are Swiss-Prot proteins with that EC number.